Simplified summary of CNS glucose metabolism, and commonly observed defects in amyotrophic lateral sclerosis (ALS)
CNS glucose metabolism in Amyotrophic Lateral Sclerosis: a therapeutic target?. Tesfaye Wolde Tefera, et al. Cell Biosci. 2021;11:14. PMC7798275, F1

A simplified summary of CNS glucose metabolism, and commonly observed defects in amyotrophic lateral sclerosis (ALS). Glucose enters into neurons via glucose transporter (GLUT3) and via GLUT1 into astrocytes. In this figure, the astrocyte foot process is shown wrapping around the capillary. Then, glucose is phosphorylated by hexokinase (HK) to glucose 6-phosphate (G6P). G6P can be converted by glucose 6-phosphate dehydrogenase (G6PDH) to 6-phospho gluconolactone to enter the pentose phosphate pathway (PPP), where it is converted by a series of enzymatic reactions to subsequent PPP intermediates, such as R5P (ribose 5-phosphate) which later can enter the glycolytic pathway via glyceraldehyde 3-phosphate (G3P) or provide nucleotide backbones. G6P may also be converted to glucose 1-phosphate which is utilized for glycogen synthesis. If G6P continues through glycolysis, it is converted into F6P (fructose 6 phosphate) and later to fructose 1,6-bisphosphate (F16BP) by phosphofructokinase (PFK). F16BP is further metabolised to glyceraldehyde 3-phosphate (G3P), phosphoenol pyruvate (PEP) and pyruvate, by a series of enzymatic processes including pyruvate kinase (PK) which converts PEP into pyruvate. Pyruvate can be reduced to lactate by lactate dehydrogenase or enters mitochondria via mitochondrial pyruvate carrier (MPC) and gets converted into acetyl CoA by pyruvate dehydrogenase (PDH). Acetyl-CoA condenses with oxaloacetate to citrate and thereby enters the tricarboxylic acid (TCA) cycle. The TCA cycle generates different TCA cycle intermediates, including α-ketoglutarate (α-KG) from which glutamate can be synthesized. During neurotransmission, glutamate is released from the presynaptic vesicles into the synapse where it is taken up by glutamate transporters in astrocytes and then converted into glutamine (Gln) by glutamine synthetase (GS). Gln can also be transferred into neurons and gets converted into Glu by phosphate activated glutaminase (PAG), completing the Glu-Gln shuttle. In GABAergic neurons, Glu is converted into GABA by glutamate decarboxylase (GAD) enzyme. The TCA cycle also generates reducing equivalents such as nicotinamide adenine dinucleotide (NADH) and flavin adenine dinucleotide, which transfer electrons to oxygen via the enzyme complexes of the electron transport chain, ultimately resulting in the generation of ATP. In ALS, numerous metabolic defects (shown in red) at various steps in the glucose metabolism pathway that alter glucose metabolism and overall ATP generation have been described. This include impairments in glucose transport (changes in glucose transporter expression or HK activities), glycolysis (reduced activities of pyruvate kinase and phosphoglycerate kinase, reduced levels of lactate and reduced activities of PK), and PPP (reduced activities of G6PDH and reduced levels of R5P), increased glycogen accumulation, reduced entry of pyruvate into the TCA cycle (increased protein levels of PDH kinase 1, which downregulates PDH activity; reduced activities of oxoglutarate dehydrogenase (OGDH)), mitochondrial dysfunction, reduced mitochondrial ATP production, increased reactive oxygen species (ROS) production, as well as abnormal neuronal-glial interactions (reduced transfer of glutamate to glutamine, and glutamate excitotoxicity)

Candidate Mus musculus genes, from OCR of the figure and alias matching: Hk, pk, Ogdh
